superpathway of fermentation (Chlamydomonas reinhardtii) (MetaCyc pathway; reactions matched in BKMS-react)

- alcohol dehydrogenase (EC 1.1.1.1) [Homo sapiens ADH1A, ADH1B, ADH1C, ADH6, ADH7, ADH5; Mus musculus Adh1, Adh7, Adh5; Saccharomyces cerevisiae S288C ADH1, ADH2, ADH3, ADH4, ADH5, SFA1; Escherichia coli K-12 yiaY, adhE, adhP, eutG, frmA; Arabidopsis thaliana ADH1, At1g22430, At1g22440, At1g32780, At1g64710, At4g22110, At5g24760, At5g42250, ADH2]; L-threonine 3-dehydrogenase (EC 1.1.1.103) [Mus musculus Tdh; Escherichia coli K-12 yiaY, tdh; Bacillus subtilis subsp. subtilis str. 168 tdh]; D-arabinitol 4-dehydrogenase (EC 1.1.1.11); L-iditol 2-dehydrogenase (EC 1.1.1.14) [Homo sapiens SORD; Mus musculus Sord; Bacillus subtilis subsp. subtilis str. 168 gutB]; mannitol-1-phosphate 5-dehydrogenase (EC 1.1.1.17) [Escherichia coli K-12 mtlD; Bacillus subtilis subsp. subtilis str. 168 mtlD]; carbonyl reductase (NADPH) (EC 1.1.1.184) [Homo sapiens CBR1, CBR3, DHRS4; Mus musculus Cbr1, Cbr2, Cbr3, Dhrs4]; long-chain-alcohol dehydrogenase (EC 1.1.1.192); alcohol dehydrogenase (NADP+) (EC 1.1.1.2) [Homo sapiens AKR1A1, AKR7A3; Mus musculus Akr1a1; Saccharomyces cerevisiae S288C ADH6, ADH7, YPR1; Escherichia coli K-12 ahr, dkgA, dkgB, gpr, yahK, yeaE, yqhD]; 1,3-propanediol dehydrogenase (EC 1.1.1.202); aldose reductase (EC 1.1.1.21) [Homo sapiens AKR1B1; Mus musculus Akr1b7, Akr1b8, Akr1b1; Saccharomyces cerevisiae S288C GRE3]; methanol dehydrogenase (EC 1.1.1.244); cyclohexanol dehydrogenase (EC 1.1.1.245); 3-methylbutanal reductase (EC 1.1.1.265) [Saccharomyces cerevisiae S288C GRE2]; S-(hydroxymethyl)glutathione dehydrogenase (EC 1.1.1.284) [Homo sapiens ADH5; Mus musculus Adh5; Saccharomyces cerevisiae S288C SFA1; Escherichia coli K-12 frmA; Arabidopsis thaliana ADH2]; S-(hydroxymethyl)mycothiol dehydrogenase (EC 1.1.1.306); (R,R)-butanediol dehydrogenase (EC 1.1.1.4) [Homo sapiens SORD; Saccharomyces cerevisiae S288C BDH1; Bacillus subtilis subsp. subtilis str. 168 bdhA]; D-xylose reductase (NADPH) (EC 1.1.1.431) [Saccharomyces cerevisiae S288C GRE3]; glycerol dehydrogenase (EC 1.1.1.6) [Escherichia coli K-12 gldA]; alcohol dehydrogenase [NAD(P)+] (EC 1.1.1.71) [Homo sapiens CBR1; Mus musculus Cbr1]; octanol dehydrogenase (EC 1.1.1.73); lactaldehyde reductase (EC 1.1.1.77) [Escherichia coli K-12 fucO]; methylglyoxal reductase (NADH) (EC 1.1.1.78) [Saccharomyces cerevisiae S288C ADH1]; isopropanol dehydrogenase (NADP+) (EC 1.1.1.80); (R)-specific secondary alcohol dehydrogenase (NADH) (EC 1.1.1.B4): a primary alcohol + NAD+ = an aldehyde + NADH + H+
   note: general reaction   NADP+ (ec 1.1.1.71, see R00625); NADP+ (ec 1.1.1.71, see R00746); natural substrates
   ids: KEGG R00623,R00754,R07326; MetaCyc ALCOHOL-DEHYDROG-GENERIC-RXN,ALCOHOL-DEHYDROG-RXN,ALCOHOL-DEHYDROGENASE-NADP+-RXN_WOP; SABIO-RK 597; BRENDA BR29164,BS139564,BS405084
- L-lactate dehydrogenase (EC 1.1.1.27) [Homo sapiens LDHAL6A, LDHAL6B, LDHA, LDHB, LDHC; Mus musculus Ldha, Ldhb, Ldhc; Bacillus subtilis subsp. subtilis str. 168 ldh]; D-lactate dehydrogenase (EC 1.1.1.28) [Escherichia coli K-12 ldhA]; D-2-hydroxyacid dehydrogenase (NAD+) (EC 1.1.1.345): (R)-lactate + NAD+ = pyruvate + NADH + H+
   note: natural substrates
   ids: KEGG R00704; MetaCyc DLACTDEHYDROGNAD-RXN; SABIO-RK 155; BRENDA BR29291
- acetaldehyde dehydrogenase (acetylating) (EC 1.2.1.10) [Escherichia coli K-12 mhpF, adhE, eutE]; hexadecanal dehydrogenase (acylating) (EC 1.2.1.42); butanal dehydrogenase (EC 1.2.1.57); propanal dehydrogenase (CoA-propanoylating) (EC 1.2.1.87): acetaldehyde + CoA + NAD+ = acetyl-CoA + NADH + H+
   note: natural substrates
   ids: KEGG R00228; MetaCyc ACETALD-DEHYDROG-RXN; SABIO-RK 163; BRENDA BR36771
- hydrogen dehydrogenase (NADP+) (EC 1.12.1.3); ferredoxin hydrogenase (EC 1.12.7.2);  (EC 1.12.99); hydrogenase (acceptor) (EC 1.12.99.6) [Escherichia coli K-12 hyaB, hybC, hyaA, hybO]: H2 + oxidized ferredoxin = reduced ferredoxin + 2 H+
   note: natural substrates, generic, protein
   ids: KEGG R00019; MetaCyc HYDROG-RXN; BRENDA BR40489
- formate C-acetyltransferase (EC 2.3.1.54) [Escherichia coli K-12 pflB, tdcE]: acetyl-CoA + formate = CoA + pyruvate
   note: natural substrates
   ids: KEGG R00212; MetaCyc PYRUVFORMLY-RXN; SABIO-RK 146; BRENDA BR44056
- acetate kinase (EC 2.7.2.1) [Escherichia coli K-12 ackA, eutP, eutQ; Bacillus subtilis subsp. subtilis str. 168 ackA]; propionate kinase (EC 2.7.2.15) [Escherichia coli K-12 tdcD]; carbamate kinase (EC 2.7.2.2) [Escherichia coli K-12 allK]; phosphoribosylglycinamide formyltransferase 1 (EC 2.1.2.2) [Homo sapiens GART; Mus musculus Gart; Saccharomyces cerevisiae S288C ADE8; Escherichia coli K-12 purN; Arabidopsis thaliana PUR3; Bacillus subtilis subsp. subtilis str. 168 purN]: ATP + acetate = ADP + acetyl phosphate
   note: natural substrates
   ids: KEGG R00315; MetaCyc ACETATEKIN-RXN; SABIO-RK 71; BRENDA BR47820
- phosphate butyryltransferase (EC 2.3.1.19) [Bacillus subtilis subsp. subtilis str. 168 yqiS]; phosphate propanoyltransferase (EC 2.3.1.222); phosphate acetyltransferase (EC 2.3.1.8) [Escherichia coli K-12 eutD, pta; Bacillus subtilis subsp. subtilis str. 168 pta]: acetyl-CoA + phosphate = CoA + acetyl phosphate
   note: natural substrates
   ids: KEGG R00230; MetaCyc PHOSACETYLTRANS-RXN; SABIO-RK 72; BRENDA BR44082
Gene names in square brackets are Swiss-Prot proteins with that EC number.